Insulin Glargine
Homo sapiens, Comparative Toxicogenomics Database, MeSH D000069036

Insulin Glargine results in increased phosphorylation of protein:
- IGF1R, INSR (PMID 27884723)

Interactions in context:
- Insulin Glargine results in increased phosphorylation of and results in increased activity of IGF1R protein (PMID 24464500)

Effects on cell and tissue processes:
- Insulin Glargine results in increased cell population proliferation, in MCF-7 Cells (PMID 27884723)
- picropodophyllin inhibits the reaction [Insulin Glargine results in increased cell population proliferation], in MCF-7 Cells (PMID 27884723)
- Insulin Glargine results in increased cellular response to DNA damage stimulus, in HT29 Cells (PMID 27884723)
- Insulin Glargine results in increased cellular response to DNA damage stimulus, in MCF-7 Cells (PMID 27884723)
- Insulin Glargine results in increased cellular response to DNA damage stimulus, in Breast, Cell Line (PMID 27884723)
- picropodophyllin inhibits the reaction [Insulin Glargine results in increased cellular response to DNA damage stimulus], in MCF-7 Cells (PMID 27884723)
- Insulin Glargine affects positive regulation of cell population proliferation, in MCF-7 Cells (PMID 24464500)
- Insulin Glargine metabolite affects positive regulation of cell population proliferation, in MCF-7 Cells (PMID 24464500)
- Insulin Glargine results in increased reactive oxygen species biosynthetic process, in MCF-7 Cells (PMID 27884723)
- Insulin Glargine results in increased superoxide anion generation, in HT29 Cells (PMID 27884723)
